# Streptozotocin Diabetes
Organism: Homo sapiens
Source: DisGeNet, disease

Members (108):
ACE, ACOT1, ACOX1, ACSL1, ADRA1A, ADRB3, AGT, AIFM1, AOC3, ATF3, ATP2A2, ATP2A3, BAX, BCL2, BCL2L1, BDKRB1, CASP3, CAT, CAV1, CAV3, CCL20, CD68, CHRM2, CPT1A, CPT1B, CX3CL1, CYBA, CYBB, CYP1A1, EDN1, ESRRA, FAS, FGF21, FOXO3, GCK, GPAM, GPD2, GPX1, GSR, HK1, HMOX1, HSD11B1, IAPP, ICAM1, ID1, IFNG, IGF1, IL1B, IL6, INSR
IRS1, IRS2, KCNJ11, LEP, LEPR, MAP3K5, MFGE8, MMP2, MMP9, MPO, MT-CO2, MT-ND1, NCF1, NEUROD1, NKX6-1, NOS2, NOS3, NQO1, PAX6, PCK1, PCSK2, PDK4, PDX1, PFKM, PKLR, PPARA, PPARG, PPARGC1A, PRKCA, PRKCD, PRKCE, PTGS2, RELA, REN, S100A6, S1PR2, S1PR4, S1PR5, SERPINE1, SIRT1, SLC2A2, SLC2A4, SLC9A1, SLC9A3, SNAP25, SOD1, SOD2, SREBF1, STS, TGFB1
TIMP1, TIMP2, TNF, TNFRSF1A, TP53, UCP2, VEGFA, YWHAH